PTC1
Saccharomyces cerevisiae S288C, Gene Ontology annotations (SGD)

Regulator gene: S000002164, type 2C protein phosphatase PTC1

Targets (2):
- MKK1 (S000005757), mitogen-activated protein kinase kinase MKK1: target of protein serine/threonine phosphatase activity, direct assay, PMID 26546002
- HOG1 (S000004103), mitogen-activated protein kinase HOG1: target of MAP kinase serine/threonine phosphatase activity, direct assay, PMID 11113180
